Enzyme: RET
Species: Mus musculus
Database: iPTMnet
Note: the organism is that of the substrates

Substrates (phosphorylation sites) (1):
- Ptk2 (PTK2 protein tyrosine kinase 2): Y576 (UniProt); Y577 (UniProt); PMID 10373530
